Curated chemical-gene interactions, Comparative Toxicogenomics Database
Organism: Mus musculus

Interactions in context:
- ABCC1 protein affects the export of the compound (PMID 15948026)

Compound: Fluo-3 (MeSH C059715)
